A human signalling or metabolic network element (an asterisk marks a variant)

[Definition]
ACh -> mAChR -> GNAQ -> PLCB -> IP3 -> ITPR -> Ca2+ -- MCU -> Ca2+(mito) -- MPTP -> CYCS

[Steps]
1. ACh (Acetylcholine) activates mAChR (CHRM1, CHRM3, CHRM5).
2. mAChR activates GNAQ.
3. GNAQ activates PLCB (PLCB1, PLCB2, PLCB3, PLCB4).
4. PLCB leads to IP3 (D-myo-Inositol 1, 4, 5-trisphosphate).
5. IP3 activates ITPR (ITPR1, ITPR2, ITPR3).
6. ITPR leads to Ca2+ (Calcium cation).
7. Ca2+ is converted or moved to Ca2+(mito) (Calcium cation) by MCU.
8. Ca2+(mito) binds MPTP (VDAC1, VDAC2, VDAC3, SLC25A4, SLC25A5, SLC25A6, SLC25A31).
9. MPTP leads to CYCS.

[Metabolites]
Acetylcholine (C01996)
D-myo-Inositol 1,4,5-trisphosphate (C01245)
Calcium cation (C00076)
Calcium cation (C00076)

[Genes]
CHRM1; cholinergic receptor muscarinic 1 (GeneID 1128)
CHRM3; cholinergic receptor muscarinic 3 (GeneID 1131)
CHRM5; cholinergic receptor muscarinic 5 (GeneID 1133)
GNAQ; G protein subunit alpha q (GeneID 2776)
PLCB1; phospholipase C beta 1 (GeneID 23236)
PLCB2; phospholipase C beta 2 (GeneID 5330)
PLCB3; phospholipase C beta 3 (GeneID 5331)
PLCB4; phospholipase C beta 4 (GeneID 5332)
ITPR1; inositol 1,4,5-trisphosphate receptor type 1 (GeneID 3708)
ITPR2; inositol 1,4,5-trisphosphate receptor type 2 (GeneID 3709)
ITPR3; inositol 1,4,5-trisphosphate receptor type 3 (GeneID 3710)
MCU; mitochondrial calcium uniporter (GeneID 90550)
VDAC1; voltage dependent anion channel 1 (GeneID 7416)
VDAC2; voltage dependent anion channel 2 (GeneID 7417)
VDAC3; voltage dependent anion channel 3 (GeneID 7419)
SLC25A4; solute carrier family 25 member 4 (GeneID 291)
SLC25A5; solute carrier family 25 member 5 (GeneID 292)
SLC25A6; solute carrier family 25 member 6 (GeneID 293)
SLC25A31; solute carrier family 25 member 31 (GeneID 83447)
CYCS; cytochrome c, somatic (GeneID 54205)

The network described above: mAChR-Ca2+ -apoptotic pathway
KEGG network element N01000, Homo sapiens
Type: Reference

[Network maps]
Calcium signaling (nt06528)
Alzheimer disease (nt06460)
Pathways of neurodegeneration (nt06466)

[Pathways]
Calcium signaling pathway (hsa04020)

[References]
Berridge MJ et al. The versatility and universality of calcium signalling. Nat Rev Mol Cell Biol 1:11-21 (2000) doi:10.1038/35036035
Sushma and Mondal AC. Role of GPCR signaling and calcium dysregulation in Alzheimer's disease. Mol Cell Neurosci 101:103414 (2019) doi:10.1016/j.mcn.2019.103414
Penna E et al. The MCU complex in cell death. Cell Calcium 69:73-80 (2018) doi:10.1016/j.ceca.2017.08.008
Giorgi C et al. Calcium Dynamics as a Machine for Decoding Signals. Trends Cell Biol 28:258-273 (2018) doi:10.1016/j.tcb.2018.01.002
